pristane
Rattus norvegicus, Comparative Toxicogenomics Database, MeSH C009042

Pristane results in increased expression of mRNA:
- Ifnb1, Tlr3, Tnf (PMID 24423102)

Pristane results in increased expression of protein:
- Tlr3, Tnf (PMID 24423102)

Pristane affects the expression of mRNA:
- Mir26a1 (PMID 24423102)

Interactions in context:
- MIR26A1 mRNA inhibits the reaction [pristane results in increased expression of IFNB1 mRNA] (PMID 24423102)
- Methotrexate inhibits the reaction [pristane results in decreased expression of MIR26A1 mRNA] (PMID 24423102)
- MIR26A1 mRNA inhibits the reaction [pristane results in increased expression of TLR3 mRNA] (PMID 24423102)
- MIR26A1 mRNA inhibits the reaction [pristane results in increased expression of TLR3 protein] (PMID 24423102)
- MIR26A1 mRNA inhibits the reaction [pristane results in increased expression of TNF mRNA] (PMID 24423102)
- MIR26A1 mRNA inhibits the reaction [pristane results in increased expression of TNF protein] (PMID 24423102)
- Methotrexate inhibits the reaction [pristane results in increased expression of TLR3 mRNA] (PMID 24423102)
